Organism: Homo sapiens
Source: OmniPath curated transcription factor targets

Targets, with the resources that list them (1):
- ZNF225 (zinc finger protein 225): KEGG

Transcription factor: IBSP (integrin binding sialoprotein)
